Organism: Homo sapiens

Regulation collected from pathway and interaction resources:
1. Signalling regulators without a cited paper, each activates [this gene product]: MAPK1, MAPK3, PLCG1, PLCG2 [Wang]
2. AR (Androgen receptor) regulates transcription of [this gene product] [HTRIdb; PMID 20610535]

Intercellular roles and location: ecm, extracellular, intracellular, secreted, secreted enzyme

Target: PLA2G12B
Identifier: Q9BX93
Protein name: Group XIIB secretory phospholipase A2-like protein